Comparative Genomics Underlines Multiple Roles of Profftella, an Obligate Symbiont of Psyllids: Providing Toxins, Vitamins, and Carotenoids
Comparative Genomics Underlines Multiple Roles of Profftella, an Obligate Symbiont of Psyllids: Providing Toxins, Vitamins, and Carotenoids. Atsushi Nakabachi, et al. Genome Biol Evol. 2020 Nov;12(11):1975-1987. PMC7643613, F3

Architecture of the PKS proteins from Profftella_Dco (Dip_Dco, shown in bold), with the predicted biosynthetic pathway for diaphorin in Profftella_Dco. For comparison, PKS orthologs from Profftella_DC (Dip_DC) and the Paederus symbiont (Ped) are shown in gray, above Dip_Dcos. A, nonribosomal peptide synthetase (NRPS) adenylation domain; C, NRPS condensation domain; DH, dehydratase; GNAT, GCN5-related N-acetyltransferase superfamily (usually serving as acetyltransferase in PKSs); ECH, enoyl-CoA reductase-like domain; KR, ketoreductase; KS, ketosynthase; KS0, nonelongating KS; MT, C-methyltransferase; PS, putative pyrane synthase; OXY, oxygenase; TE, thioesterase; ?, region of unknown function. The domains in gray are predicted to be inactive due to missing active-site residues. The small circles denote carrier protein domains including ACPs and PCPs (NRPS peptidyl carrier proteins). Unusually amplified ACPs in DipP_Dco and DipT_Dco are highlighted in red (see also , online).
